Curated chemical-gene interactions, Comparative Toxicogenomics Database
Organism: Mus musculus

The compound results in increased expression of protein:
- Il10, Il13, Il33, Il4, Il5, Mcpt1, Tslp (PMID 25172162)

Interactions in context:
- Acetylcysteine inhibits the reaction [[the compound results in increased abundance of Particulate Matter] which results in increased expression of BECN1 protein] (PMID 27208422)
- [the compound results in increased abundance of Particulate Matter] which results in increased expression of BECN1 protein (PMID 27208422)
- chelex inhibits the reaction [[the compound results in increased abundance of Particulate Matter] which results in increased expression of BECN1 protein] (PMID 27208422)
- [the compound results in increased abundance of Particulate Matter] which results in decreased activity of CAT protein (PMID 27208422)
- TLR4 protein affects the reaction [the compound results in increased expression of IL10 protein] (PMID 25172162)
- TLR4 protein affects the reaction [the compound results in increased expression of IL13 protein] (PMID 25172162)
- TLR4 protein affects the reaction [the compound results in increased expression of IL33 protein] (PMID 25172162)
- TLR4 protein affects the reaction [the compound results in increased expression of IL5 protein] (PMID 25172162)
- TLR4 protein affects the reaction [the compound results in increased expression of MCPT1 protein] (PMID 25172162)
- Acetylcysteine inhibits the reaction [[the compound results in increased abundance of Particulate Matter] which results in decreased expression of SFTPB protein] (PMID 27208422)
- [the compound results in increased abundance of Particulate Matter] which results in decreased expression of SFTPB protein (PMID 27208422)
- chelex inhibits the reaction [[the compound results in increased abundance of Particulate Matter] which results in decreased expression of SFTPB protein] (PMID 27208422)
- Acetylcysteine inhibits the reaction [[the compound results in increased abundance of Particulate Matter] which results in decreased expression of SFTPC protein] (PMID 27208422)
- [the compound results in increased abundance of Particulate Matter] which results in decreased expression of SFTPC protein (PMID 27208422)
- TLR4 protein affects the reaction [the compound results in increased expression of TSLP protein] (PMID 25172162)

Effects on cell and tissue processes:
- Acetylcysteine inhibits the reaction [[the compound results in increased abundance of Particulate Matter] which results in increased autophagy], in Lung, Epithelial Cells, Cell Line (PMID 27208422)
- Acetylcysteine inhibits the reaction [[[the compound results in increased abundance of Particulate Matter] which results in increased autophagy] which results in increased expression of BECN1 protein], in Lung, Epithelial Cells, Cell Line (PMID 27208422)
- Acetylcysteine inhibits the reaction [[[the compound results in increased abundance of Particulate Matter] which results in increased autophagy] which results in increased protein lipidation], in Lung, Epithelial Cells, Cell Line (PMID 27208422)
- [the compound results in increased abundance of Particulate Matter] which results in increased autophagy, in Lung, Epithelial Cells, Cell Line (PMID 27208422)
- [[the compound results in increased abundance of Particulate Matter] which results in increased autophagy] which results in increased expression of BECN1 protein, in Lung, Epithelial Cells, Cell Line (PMID 27208422)
- [[the compound results in increased abundance of Particulate Matter] which results in increased autophagy] which results in increased protein lipidation, in Lung, Epithelial Cells, Cell Line (PMID 27208422)
- chelex inhibits the reaction [[the compound results in increased abundance of Particulate Matter] which results in increased autophagy], in Lung, Epithelial Cells, Cell Line (PMID 27208422)
- chelex inhibits the reaction [[[the compound results in increased abundance of Particulate Matter] which results in increased autophagy] which results in increased expression of BECN1 protein], in Lung, Epithelial Cells, Cell Line (PMID 27208422)
- chelex inhibits the reaction [[[the compound results in increased abundance of Particulate Matter] which results in increased autophagy] which results in increased protein lipidation], in Lung, Epithelial Cells, Cell Line (PMID 27208422)
- the compound results in increased cell population proliferation, in Lung (PMID 25172162)
- TLR4 protein affects the reaction [the compound results in increased cell population proliferation], in Lung (PMID 25172162)
- [the compound results in increased abundance of Particulate Matter] which results in decreased cellular metabolic process, in Lung, Epithelial Cells, Cell Line (PMID 27208422)
- the compound results in increased eosinophil migration, in Lung (PMID 25172162)
- the compound results in increased neutrophil migration, in Lung (PMID 25172162)
- the compound results in increased positive regulation of mast cell degranulation, in Lung (PMID 25172162)
- the compound results in increased positive regulation of T-helper 2 cell cytokine production, in Lung (PMID 25172162)
- Acetylcysteine inhibits the reaction [[[the compound results in increased abundance of Particulate Matter] which affects reactive oxygen species metabolic process] which results in increased abundance of Reactive Oxygen Species], in Lung, Epithelial Cells, Cell Line, Intracellular Space (PMID 27208422)
- [the compound results in increased abundance of Particulate Matter] which affects reactive oxygen species metabolic process, in Lung, Epithelial Cells, Cell Line, Intracellular Space (PMID 27208422)
- [[the compound results in increased abundance of Particulate Matter] which affects reactive oxygen species metabolic process] which results in increased abundance of Reactive Oxygen Species, in Lung, Epithelial Cells, Cell Line, Intracellular Space (PMID 27208422)
- chelex inhibits the reaction [[[the compound results in increased abundance of Particulate Matter] which affects reactive oxygen species metabolic process] which results in increased abundance of Reactive Oxygen Species], in Lung, Epithelial Cells, Cell Line, Intracellular Space (PMID 27208422)
- [the compound results in increased abundance of Particulate Matter] which results in decreased superoxide dismutase activity, in Lung, Epithelial Cells, Cell Line (PMID 27208422)

Compound: Air Pollutants, Occupational (MeSH D000395)
